(+)-threo-2-amino-3-methylpentanoate (cpd34516) in ModelSEED biochemistry

formula C6H13NO2, charge 0, mass 131.174; SMILES CC[C@@H](C)[C@H]([NH3+])C(=O)[O-]; InChIKey AGPKZVBTJJNPAG-UHNVWZDZSA-N

Synonyms: (2S,3R)-2-azaniumyl-3-methylpentanoate; alle; L-allo-isoleucine; L-alloisoleucine

MetaCyc CPD-16506; ChEBI 85338

Consumed in:
- ATP + ACP + (+)-threo-2-amino-3-methylpentanoate <=> PPi + AMP + CmaA-L-allo-isoleucine (rxn44314, EC 6.2.1.46)
- ATP + (+)-threo-2-amino-3-methylpentanoate + CPD-17920 <=> PPi + AMP + H+ + CPD-17921 (rxn44412)
- ATP + ACP + (+)-threo-2-amino-3-methylpentanoate <=> PPi + AMP + L-alloisoleucyl-[CmaA peptidyl-carrier protein] (rxn52124)